nitrite reductase (NO-forming) / hydroxylamine reductase
KEGG ortholog K15864
Symbol: nirS
EC: 1.7.2.1, 1.7.99.1

[Reactions catalysed]
Ammonia + NAD+ + H2O <=> Hydroxylamine + NADH + H+ (R00143)
Nitric oxide + H2O + Ferricytochrome c <=> Nitrite + Ferrocytochrome c + H+ (R00783)
Nitric oxide + H2O + Oxidized azurin <=> Nitrite + Reduced azurin + H+ (R00785)

[Pathways]
Nitrogen metabolism (map00910)
Metabolic pathways (map01100)
Microbial metabolism in diverse environments (map01120)
Nitrogen cycle (map01310)

[Modules]
Denitrification, nitrate => nitrogen (M00529)
Anammox, nitrite + ammonia => nitrogen (M00973)
Nitrogen cycle (M01069)

[Functional classification]
Enzymes > 1. Oxidoreductases > 1.7  Acting on other nitrogenous compounds as donors > 1.7.2  With a cytochrome as acceptor > 1.7.2.1  nitrite reductase (NO-forming)
Enzymes > 1. Oxidoreductases > 1.7  Acting on other nitrogenous compounds as donors > 1.7.99  With unknown physiological acceptors > 1.7.99.1  hydroxylamine reductase

[Genes in model organisms]
Pseudomonas aeruginosa PAO1: nirS

[Cross-references]
COG: COG2010
GO: 0050421 0050418

[References]
Rees E et al. Structural gene (nirS) for the cytochrome cd1 nitrite reductase of Alcaligenes eutrophus H16. Appl Environ Microbiol 63:800-2 (1997) PMID:9023961
Hole UH et al. Characterization of the membranous denitrification enzymes nitrite reductase (cytochrome cd1) and copper-containing nitrous oxide reductase from Thiobacillus denitrificans. Arch Microbiol 165:55-61 (1996) PMID:8639023
Zumft WG. Cell biology and molecular basis of denitrification. Microbiol Mol Biol Rev 61:533-616 (1997) PMID:9409151
